Characterised fungal biosynthetic genes: brassicicene C (FunBGCs)

Organism: Alternaria brassicicola ATCC 96836

Genes, in cluster order
- orf2 (BAI52801.1; 525 aa, +): cytochrome P450 monooxygenase Orf2